ErbB1 downstream signaling
Signed pathway graph from NCI-PID. Organism: Homo sapiens.

EGFR/EGFR/EGF/EGF activates or gives rise to (+) ARF4/GTP; STAT3; STAT1
DAG activates or gives rise to (+) PRKCA; CHN2; PKC delta
PKC delta activates or gives rise to (+) MYLPF
MYLPF promotes (+) cell migration (process)
CHN2 activates or gives rise to (+) RAC1/GDP
Eps8/RNTRE activates or gives rise to (+) RAB5/GDP
IQGAP1 activates or gives rise to (+) BRAF; ERK1-2-active; MAP2K1
ARF4/GDP activates or gives rise to (+) GDP; ARF4/GTP
BCL-X(L) is released or formed from BAD/BCL-XL
BCL-X(L) suppresses (-) apoptosis (process)
CDC42/GDP activates or gives rise to (+) GDP; CDC42/GTP
14-3-3 family is released or formed from KSR/14-3-3
TsAd is released or formed from MEKK2/TsAd
Phosphatidylcholine activates or gives rise to (+) Choline; Phosphatidic acid
RALA/GDP activates or gives rise to (+) GDP; RALA/GTP
RAS family/GDP activates or gives rise to (+) GDP; RAS family/GTP
RIN1/GDP activates or gives rise to (+) GDP; RIN1/GTP
BAIAP2 activates or gives rise to (+) WAVE2/Nap1/Sra1/AbI1/HSPC300
GRB2 inhibits (-) STAT3
STAT3 (dimer) is a complex of STAT3
STAT3 (dimer) activates or gives rise to (+) STAT3 (dimer)
STAT3 (dimer) promotes (+) cell proliferation (process)
STAT1/STAT3 is a complex of STAT3, STAT1
STAT1/STAT3 activates or gives rise to (+) STAT1/STAT3
STAT1/STAT3 promotes (+) cell proliferation (process); cell migration (process)
IP3 activates or gives rise to (+) Ca2+
Ca2+ activates or gives rise to (+) PRKCA
PRKCA activates or gives rise to (+) PLD1
PLD1 activates or gives rise to (+) Phosphatidic acid
JNK1-2 activates or gives rise to (+) JNK1-2-active
MSK1-2 activates or gives rise to (+) MSK1-2-active
PI-4-5-P2 activates or gives rise to (+) PI-3-4-5-P3
PP2A is a complex of EGFR/EGFR/EGF/EGF, PPP2R2A, PPP2R1A/PPP2CA
PP2A activates or gives rise to (+) RAF1
PPP5C activates or gives rise to (+) RAF1
CaM/NHE1 is a complex of EGFR/EGFR/EGF/EGF, SLC9A1, CALM1
CaM/NHE1 promotes (+) lamellipodium assembly (process)
ABI1/N-WASP is a complex of WASL, ABI1
ABI1/N-WASP activates or gives rise to (+) Arp2/3 complex
WAVE2/Nap1/Sra1/AbI1 inhibits (-) DIAPH3
DIAPH3 promotes (+) filopodium assembly (process)
YWHAZ/YWHAZ activates or gives rise to (+) RAF1
mTORC2 activates or gives rise to (+) AKT1
PI-3-4-5-P3 activates or gives rise to (+) SOS1/Eps8/AbI1; WAVE2/Nap1/Sra1/AbI1/HSPC300; GAB1; PDPK1; VAV2; AKT1
VAV2 activates or gives rise to (+) CDC42/GTP; PAK1
KSR is released or formed from PP2A, KSR/14-3-3
KSR activates or gives rise to (+) MAP2K1; BRAF; MAP2K2; ERK1-2-active; RAF1
PDPK1 activates or gives rise to (+) RALGDS; AKT1; RPS6KA3
AKT1 activates or gives rise to (+) RALGDS
RPS6KA3 activates or gives rise to (+) PDPK1; RPS6KA3; SRF; RPS6; CREB1
CREB1 activates transcription of (+) FOS; FOS
RPS6 promotes (+) translational initiation (process)
PI3K Class IA family activates or gives rise to (+) SOS1/Eps8/AbI1; PI-3-4-5-P3; PRKCZ
PEBP1 is released or formed from PRKCZ, RKIP/RAF1
SOS1 activates or gives rise to (+) RAS family/GTP
Eps8/ABI1/SOS1 is a complex of EGFR/EGFR/EGF/EGF, Eps8/RNTRE, SOS1, ABI1
Eps8/ABI1/SOS1 activates or gives rise to (+) SOS1/Eps8/AbI1
SOS1/Eps8/AbI1 activates or gives rise to (+) PAK1
USP6NL is released or formed from Eps8/RNTRE, SOS1, ABI1
RAS family/GTP activates or gives rise to (+) RIN1/GTP; BRAF; RALGDS; RAF1; PI3K Class IA family
RALGDS activates or gives rise to (+) RALA/GTP
RAF1 is released or formed from RKIP/RAF1
RAF1 activates or gives rise to (+) MEK1/MEK2; MAP2K2; MAP2K1
BRAF activates or gives rise to (+) MAP2K2; MAP2K1
CDC42/GTP activates or gives rise to (+) MEKK1
CDC42/GTP promotes (+) cytoskeleton organization (process)
ELK1 activates transcription of (+) EGR1
EGR1 promotes (+) cell proliferation (process)
ELK1/SRF is a complex of SRF, ELK1
ELK1/SRF activates transcription of (+) FOS; FOS
FOS promotes (+) degradation (process); cell proliferation (process)
ERK5 activates or gives rise to (+) MEF2C; ERK5
ERK5 promotes (+) cell proliferation (process)
RAF1/BRAF is a complex of BRAF, RAF1
RAF1/BRAF activates or gives rise to (+) MAP2K2; MAP2K1; RAF1/BRAF
MAP2K1 activates or gives rise to (+) ERK1-2-active
MAP2K2 activates or gives rise to (+) ERK1-2-active
RALA/GTP activates or gives rise to (+) SRC
RALA/GTP promotes (+) lamellipodium assembly (process)
SRC activates or gives rise to (+) F2RL2
F2RL2 promotes (+) tight junction assembly (process)
MAP3K2 is released or formed from SRC, MEKK2/TsAd
MAP3K2 activates or gives rise to (+) MAP2K5
MAP2K5 activates or gives rise to (+) ERK5
ARF4/GTP activates or gives rise to (+) PLD2
PLD2 activates or gives rise to (+) Phosphatidic acid
Phosphatidic acid activates or gives rise to (+) SOS1
ATF1 activates transcription of (+) JUN
Arp2/3 complex promotes (+) ruffle organization (process)
BAD is released or formed from ERK1-2-active, AKT1, BAD/BCL-XL
BAD suppresses (-) apoptosis (process)
CAPN2 promotes (+) cell migration (process)
DUSP1 activates or gives rise to (+) ERK1-2
DUSP6 activates or gives rise to (+) ERK1-2
ERK1-2 activates or gives rise to (+) ERK1-2-active
ERK1-2-active activates or gives rise to (+) MSK1-2-active; MEK1/MEK2; RAF1/BRAF; RAF1; KSR; ATF2; JUN; BRAF; RPS6KA3; SMAD1; CAPN2; ERK1-2-active; ELK1; ERK1-2
ERK1-2-active activates transcription of (+) DUSP1; ZFP36; MYC; DUSP6
MYC promotes (+) cell proliferation (process)
ZFP36 promotes (+) degradation (process)
MEK1/MEK2 activates or gives rise to (+) ERK1-2-active; MEK1/MEK2
MSK1-2-active activates or gives rise to (+) ATF1
JNK1-2-active activates or gives rise to (+) JUN; JNK1-2-active
JNK1-2-active activates transcription of (+) JUN
JUN promotes (+) cell proliferation (process)
MAP2K4 activates or gives rise to (+) JNK1-2-active
MEKK1 activates or gives rise to (+) MAP2K4
RIN1/GTP activates or gives rise to (+) RAB5/GTP
WAVE2/Nap1/Sra1/AbI1/HSPC300 activates or gives rise to (+) Arp2/3 complex; WAVE2/Nap1/Sra1/AbI1/HSPC300
PAK1 activates or gives rise to (+) WAVE2/Nap1/Sra1/AbI1/HSPC300; MEKK1; GTP; RAC1/GDP
RAC1/GDP activates or gives rise to (+) GDP; PAK1
GTP activates or gives rise to (+) ARF4/GTP; CDC42/GTP; RAB5/GTP; RIN1/GTP; RAS family/GTP; PAK1; GDP; RALA/GTP
GDP activates or gives rise to (+) RAB5/GDP; GTP; RAC1/GDP
RAB5/GDP activates or gives rise to (+) GDP; RAB5/GTP
RAB5/GTP activates or gives rise to (+) GTP; RAB5/GDP

Genes (68): ABI1, AKT1, ARF4, ATF1, ATF2, BAD, BAIAP2, BRAF, CALM1, CAPN2, CDC42, CHN2, CREB1, DIAPH3, DUSP1, DUSP6, EGF, EGFR, EGR1, ELK1, F2RL2, FOS, GAB1, GRB2, IQGAP1, JUN, KSR1, MAP2K1, MAP2K2, MAP2K4, MAP2K5, MAP3K1, MAP3K2, MAPK7, MEF2C, MYC, MYL11, PAK1, PDPK1, PEBP1, PLD1, PLD2, PPP2CA, PPP2R1A, PPP2R2A, PPP5C, PRKCA, PRKCZ, RAC1, RAF1, RALA, RALGDS, RIN1, RPS6, RPS6KA3, SH2D2A, SLC9A1, SMAD1, SOS1, SRC, SRF, STAT1, STAT3, USP6NL, VAV2, WASL, YWHAZ, ZFP36